MIBiG BGC0003281: Cyanochelin B

Organism: Leptolyngbya sp. NIES-3755 (NCBI taxon 1752064)
Biosynthetic class: NRPS; PKS, Type I
Locus: AP017310.1, positions 32159-85398. Evidence linking the locus to the compound: Correlation of genomic and metabolomic data [doi:10.1128/aem.02566-24]
Annotation: completeness unknown, quality questionable.

Compounds
Cyanochelin B: C47H75N7O16S , 1025.4991 Da; SMILES C(CC)CCCCCCCCCCCC[C@H](O)[C@@](C1SC[C@](CC(N[C@@H](CC2C=CC=CC=2)C(=O)NCC(=O)N[C@@H]([C@@H](C(O)=O)O)C(=O)N[C@H](CO)C(N[C@H]([C@H](C(O)=O)O)C(=O)NCCO)=O)=O)(C)N=1)(C)O; structure evidence: MS/MS [doi:10.1128/aem.02566-24]

References: doi:10.1128/aem.02566-24